A compound

Properties
- Formula: C6H8O3
- Exact mass: 128.0473
- Mol weight: 128.13

Reactions
- this compound + NADP+ <=> Phloroglucinol + NADPH + H+ (R05308, EC 1.3.1.57)
- this compound + H2O <=> 3-Hydroxy-5-oxohexanoate (R07831, EC 3.7.1.-)

Pathways
- Aminobenzoate degradation (map00627)
- Microbial metabolism in diverse environments (map01120)

This compound is Dihydrophloroglucinol.
KEGG compound C06719

Cross-references
- PubChem: 8942
- ChEBI: 16370
- J-GLOBAL: J2.763.667E
